Organism: Xanthomonas oryzae pv. oryzae (strain PXO99A)

Sub-pathway: L-valine from pyruvate
Step 2 of 4: Ketol-acid reductoisomerase (NADP(+)), gene ilvC (PXO_02605), UniProt B2SNG5, EC 1.1.1.86
  (2R)-2,3-dihydroxy-3-methylbutanoate + NADP(+) = (2S)-2-acetolactate + NADPH + H(+) [RHEA:22068]
  (2R,3R)-2,3-dihydroxy-3-methylpentanoate + NADP(+) = (S)-2-ethyl-2-hydroxy-3-oxobutanoate + NADPH + H(+) [RHEA:13493]
  Cofactors: Mg(2+)
  Evidence for the pathway: by sequence model
Step 3 of 4: Dihydroxy-acid dehydratase, gene ilvD (PXO_03941), UniProt B2SK80, EC 4.2.1.9
  (2R)-2,3-dihydroxy-3-methylbutanoate => 3-methyl-2-oxobutanoate + H2O [RHEA:24809]
  (2R,3R)-2,3-dihydroxy-3-methylpentanoate => (S)-3-methyl-2-oxopentanoate + H2O [RHEA:27694]
  Cofactors: [2Fe-2S] cluster, Mg(2+)
  Function: Functions in the biosynthesis of branched-chain amino acids. Catalyzes the dehydration of (2R,3R)-2,3-dihydroxy-3-methylpentanoate (2,3-dihydroxy-3-methylvalerate) into 2-oxo-3-methylpentanoate (2-oxo-3-methylvalerate) and of (2R)-2,3-dihydroxy-3-methylbutanoate (2,3-dihydroxyisovalerate) into 2-oxo-3-methylbutanoate (2-oxoisovalerate), the penultimate precursor to L-isoleucine and L-valine, respectively.
  Evidence for the pathway: by sequence model

Pathway: L-valine biosynthesis (amino-acid biosynthesis) in Xanthomonas oryzae pv. oryzae (strain PXO99A).
